SELPLG: pathway-derived functional interactions
Reactome functional interaction network. Organism: Homo sapiens.

SELPLG is acted on by [expression control] NFKB1.
SELPLG is functionally linked, without direction, to [same complex, shared input] ESAM, ITGAM, ITGB2, SELE, SELL, SELP.